Deferoxamine
Danio rerio, Comparative Toxicogenomics Database, MeSH D003676

Interactions in context:
- [Deferoxamine inhibits the reaction [Ethanol co-treated with Benzo(a)pyrene]] which results in increased expression of ABCG2A mRNA (PMID 35412187)
- [Deferoxamine inhibits the reaction [Ethanol co-treated with Benzo(a)pyrene]] which results in increased expression of FECH mRNA (PMID 35412187)
- [Deferoxamine inhibits the reaction [Ethanol co-treated with Benzo(a)pyrene]] which results in increased expression of FTH1A mRNA (PMID 35412187)
- [Deferoxamine inhibits the reaction [Ethanol co-treated with Benzo(a)pyrene]] which results in increased expression of IL6 mRNA (PMID 35412187)
- [Deferoxamine inhibits the reaction [Ethanol co-treated with Benzo(a)pyrene]] which results in increased expression of PRDX1 mRNA (PMID 35412187)
- [Deferoxamine inhibits the reaction [Ethanol co-treated with Benzo(a)pyrene]] which results in increased expression of SLC25A28 mRNA (PMID 35412187)
- [Deferoxamine inhibits the reaction [Ethanol co-treated with Benzo(a)pyrene]] which results in increased expression of SLC25A37 mRNA (PMID 35412187)
- [Deferoxamine inhibits the reaction [Ethanol co-treated with Benzo(a)pyrene]] which results in increased expression of SLC40A1 mRNA (PMID 35412187)
- [Deferoxamine inhibits the reaction [Ethanol co-treated with Benzo(a)pyrene]] which results in decreased expression of TFA mRNA (PMID 35412187)
- [Deferoxamine inhibits the reaction [Ethanol co-treated with Benzo(a)pyrene]] which results in increased expression of TSPO mRNA (PMID 35412187)
- [Deferoxamine inhibits the reaction [Ethanol co-treated with Benzo(a)pyrene]] which results in increased expression of UQCC3 mRNA (PMID 35412187)
